Working model
Phytochrome B integrates jasmonic acid and warm temperature signaling pathways to regulate cotyledon chloroplast development. Peipei Qi, et al. Nat Commun. 2026;17(NA). PMC13103353, F9

Under normal growth temperature conditions (22 °C), phyB interacts with and stabilizes JAZ proteins (e.g., JAZ1 and JAZ3), thereby suppressing the activity of MYC transcription factors such as MYC2. Consequently, MYC2 only weakly induces the expression of downstream genes related to chlorosis and stress response, such as RAP2.6. Simultaneously, phyB photoreceptor transmits light signals to the HY5 transcription factor, which promotes the expression of genes involved in cotyledon development and chloroplast biogenesis (e.g., GLK1), thereby sustaining normal growth and development. Under the combined 28 °C+MeJA condition, reduced phyB activity (less Pfr form) leads to two major outcomes: first, it weakens the interaction with JAZ proteins, which are subsequently degraded via the JA-triggered, COI1-mediated ubiquitination pathway, resulting in the release of MYC2 and activation of its transcriptional function; second, it lowers protein levels and activity of HY574. Together, these effects contribute to retarded chloroplast development and cotyledon growth
